Malonyl-CoA biosynthesis in Desulforudis audaxviator (strain MP104C)

Class: Lipid metabolism

Sub-pathway: malonyl-CoA from acetyl-CoA
Step 1 of 1: Acetyl-coenzyme A carboxylase carboxyl transferase subunit beta, gene accD (Daud_1053), UniProt B1I3G7, EC 2.1.3.15
  N(6)-carboxybiotinyl-L-lysyl-[protein] + acetyl-CoA = N(6)-biotinyl-L-lysyl-[protein] + malonyl-CoA [RHEA:54728]
  Cofactors: Zn(2+)
  Location: Cytoplasm
  Function: Component of the acetyl coenzyme A carboxylase (ACC) complex. Biotin carboxylase (BC) catalyzes the carboxylation of biotin on its carrier protein (BCCP) and then the CO(2) group is transferred by the transcarboxylase to acetyl-CoA to form malonyl-CoA.
  Evidence for the pathway: by sequence model
